E3 ubiquitin ligase: Trim38 (tripartite motif-containing 38)
Species: Mus musculus
Database: UbiBrowser, known E3 ligase substrates
Description: E3 family: RING

Substrates (1):
- Traf6 (TNF receptor-associated factor 6): E3 ubiquitin ligase tripartite motif 38 negatively regulates TLR-mediated immune responses by proteasomal degradation of TNF receptor-associated factor 6 in macrophages.; PMID 22323536
